Relations of Homo sapiens FRG2C in Comparative Toxicogenomics Database, through Pathway Commons
This database curates links between chemicals and genes. Its gene-to-gene pairs are inferred by rule, often only because both genes are linked to the same chemical, so the cited papers may not show a direct effect.

FRG2C has its expression controlled by NEXN-AS1 [PMID 31878059].
FRG2C is affected by Licochalcone B [PMID 33647349]; N(alpha)-methyl-L-tryptophan [PMID 31054353]; butanal [PMID 26079696]; cadmium atom [PMID 24376830]; methylisothiazolinone [PMID 31629900]; methylmercury chloride [PMID 31878059]; propanal [PMID 26079696]; valproic acid [PMID 29154799].